octanoyl-CoA + FAD + H(+) = (2E)-octenoyl-CoA + FADH2
Rhea reaction RHEA:30943

Left side:
- octanoyl-CoA [octanoyl-CoA(4−)]: CHEBI:57386; formula C29H46N7O17P3S, charge -4; SMILES CCCCCCCC(=O)SCCNC(=O)CCNC(=O)[C@H](O)C(C)(C)COP(=O)([O-])OP(=O)([O-])OC[C@H]1O[C@@H](n2cnc3c(N)ncnc32)[C@H](O)[C@@H]1OP(=O)([O-])[O-]
- FAD [FAD(3−)]: CHEBI:57692; formula C27H30N9O15P2, charge -3; SMILES Cc1cc2nc3c(=O)[n-]c(=O)nc-3n(C[C@H](O)[C@H](O)[C@H](O)COP(=O)([O-])OP(=O)([O-])OC[C@H]3O[C@@H](n4cnc5c(N)ncnc54)[C@H](O)[C@@H]3O)c2cc1C
- H(+) [hydron]: CHEBI:15378; formula H, charge 1; SMILES [H+]
Right side:
- (2E)-octenoyl-CoA [trans-oct-2-enoyl-CoA(4−)]: CHEBI:62242; formula C29H44N7O17P3S, charge -4; SMILES CCCCC/C=C/C(=O)SCCNC(=O)CCNC(=O)[C@H](O)C(C)(C)COP(=O)([O-])OP(=O)([O-])OC[C@H]1O[C@@H](n2cnc3c(N)ncnc32)[C@H](O)[C@@H]1OP(=O)([O-])[O-]
- FADH2 [FADH2(2−)]: CHEBI:58307; formula C27H33N9O15P2, charge -2; SMILES Cc1cc2c(cc1C)N(C[C@H](O)[C@H](O)[C@H](O)COP(=O)([O-])OP(=O)([O-])OC[C@H]1O[C@@H](n3cnc4c(N)ncnc43)[C@H](O)[C@@H]1O)c1[nH]c(=O)[nH]c(=O)c1N2
Reaction SMILES (left to right): CCCCCCCC(=O)SCCNC(=O)CCNC(=O)[C@H](O)C(C)(C)COP(=O)([O-])OP(=O)([O-])OC[C@H]1O[C@@H](N2C=NC3=C2N=CN=C3N)[C@H](O)[C@@H]1OP(=O)([O-])[O-].CC1=CC2=C(C=C1C)N(C[C@H](O)[C@H](O)[C@H](O)COP(=O)([O-])OP(=O)([O-])OC[C@H]1O[C@@H](N3C=NC4=C3N=CN=C4N)[C@H](O)[C@@H]1O)C1=NC(=O)[N-]C(=O)C1=N2.[H+]>>CCCCC/C=C/C(=O)SCCNC(=O)CCNC(=O)[C@H](O)C(C)(C)COP(=O)([O-])OP(=O)([O-])OC[C@H]1O[C@@H](N2C=NC3=C2N=CN=C3N)[C@H](O)[C@@H]1OP(=O)([O-])[O-].CC1=CC2=C(C=C1C)N(C[C@H](O)[C@H](O)[C@H](O)COP(=O)([O-])OP(=O)([O-])OC[C@H]1O[C@@H](N3C=NC4=C3N=CN=C4N)[C@H](O)[C@@H]1O)C1=C(N2)C(=O)NC(=O)N1
Status: approved, chemically balanced.
Cross-references: Reactome R-HSA-77338.4; KEGG R03777
